Caption: The biosynthesis of Moco and the families of molybdoenzymes. Shown is a scheme of the biosynthetic pathway of Moco from MPT in bacteria. The proteins involved in the reactions are colored red. In bacteria, Mo-MPT can be further modified by the MobA function which attaches GMP to the phosphate group of MPT, forming MGD, and two equivalents of MGD are bound to molybdenum, forming the so-called bis-MGD cofactor. For enzymes of the xanthine oxidase family, Mo-MPT or MCD (which is synthesized by the MocA protein by the attachment of CMP to Mo-MPT) can be modified by the replacement of one oxo-ligand by a sulfur ligand while forming the mono-oxo Moco. This reaction is catalyzed by a NifS-like protein in bacteria. The three molybdenum-containing enzyme families are divided into the DMSO reductase, the sulfite oxidase, and the xanthine oxidase families according to their active-site structures. The molybdenum center is shown in its oxidized state as MoVI. Moco is the general term for all different variants of the cofactor.
Paper: The Role of System-Specific Molecular Chaperones in the Maturation of Molybdoenzymes in Bacteria. Meina Neumann, et al. Biochem Res Int. 2011;2011:850924. PMC2997495, F1
Pathway figure: The biosynthesis of Moco and the families of molybdoenzymes
